Ubiquitin-conjugating enzyme E2 G2 (gene UBE2G2, UniProt P60604, HMDBP11989, locus 21q22.3); also called Ubiquitin carrier protein G2, Ubiquitin-protein ligase G2

Organism: Homo sapiens
EC: 2.3.2.23
Specific function: Accepts ubiquitin from the E1 complex and catalyzes its covalent attachment to other proteins. In vitro catalyzes 'Lys-48'-linked polyubiquitination. Involved in endoplasmic reticulum-associated degradation (ERAD).

Reactions:
Adenosine triphosphate + ubiquitin + protein lysine = Adenosine monophosphate + Pyrophosphate + protein N-ubiquityllysine (experimental data)

Pathways:
Parkinson disease (map05012); Protein processing in endoplasmic reticulum (map04141); protein ubiquitination; Ubiquitin mediated proteolysis (map04120)

Associated metabolites:
Adenosine triphosphate; Adenosine monophosphate; Pyrophosphate

Gene Ontology:
Biological process: protein N-linked glycosylation via asparagine; ER-associated protein catabolic process; protein K48-linked ubiquitination
Cellular component: cytosol; endoplasmic reticulum
Molecular function: ATP binding; ubiquitin-protein ligase activity